Pathway: AMP biosynthesis via de novo pathway
Organism: Sphingopyxis alaskensis (strain DSM 13593 / LMG 18877 / RB2256) (Sphingomonas alaskensis)

Class: Purine metabolism

Sub-pathway: AMP from IMP
Step 1 of 2: Adenylosuccinate synthetase, gene purA (Sala_0510), UniProt Q1GVU1, EC 6.3.4.4
  IMP + L-aspartate + GTP = N(6)-(1,2-dicarboxyethyl)-AMP + GDP + phosphate + 2 H(+) [RHEA:15753]
  Cofactors: Mg(2+)
  Location: Cytoplasm
  Evidence for the pathway: by sequence model
